# yjeI

Organism: Escherichia coli K-12 MG1655
Source: RegulonDB 14.5
Location: 4372809-4373162, forward strand
Promoter sequences: the transcription start is the capital letter

Genes in order:
1. yjeI (b4144): DUF4156 domain-containing lipoprotein YjeI

Transcription units:
- yjeI, from promoter yjeIp, start -48 from yjeI, sequence cccccgggcagaaatgtctgggggtttttcttttggtcatctttctagtataagattcagAcacggacgacgcgagtggcg. Weak evidence.
